FHL3
Organism: Homo sapiens
Identifier: Q13643
Protein name: Four and a half LIM domains protein 3

Regulation collected from pathway and interaction resources:
1. MAPK1 (Mitogen-activated protein kinase 1) acts on FHL3 [HPRD, InnateDB, PhosphoPoint; PMID 14729955]
2. PAK5 (Serine/threonine-protein kinase PAK 5) acts on FHL3 [HPRD, PhosphoPoint, SPIKE; PMID 16189514]
3. AR (Androgen receptor) regulates transcription of FHL3 [HTRIdb; PMID 20610535]
4. E2F4 (Transcription factor E2F4) regulates transcription of FHL3 [HTRIdb; PMID 17531812]
5. hsa-miR-663a targets the mRNA of FHL3 [miRTarBase; PMID 33000682]
6. Binding partners, no direction known: ADAMTSL4 [HPRD, SPIKE; PMID 16189514]; AIMP2 [HPRD, HuRI, IntAct, SPIKE; PMID 16189514, 21516116, 25416956, 27107012, 32296183, 32814053]; CDC42EP1 [HPRD, SPIKE; PMID 16189514]; CNNM3 [HuRI, IntAct; PMID 21516116, 25416956, 32296183]; CTBP2 [HINT, HPRD, Lit-BM-17, SPIKE; PMID 12556451, 16713569]; DCDC2B [HuRI, IntAct; PMID 25416956, 32296183]; FAM90A1 [HuRI, IntAct; PMID 25416956, 31515488, 32296183]; FHL2 [DOMINO, HINT, HPRD, Lit-BM-17, SPIKE; PMID 11135358, 11046156, 16713569]; FHL3 [HINT, HPRD; PMID 11046156, 15117962]; GCM2 [HINT, HuRI, IntAct; PMID 25910212, 25416956, 29892012, 31515488, 32296183]; HIPK1 [HINT, HuRI, IntAct; PMID 33961781, 25416956]; ITGA7 [HPRD, Lit-BM-17; PMID 15117962]; KLF3 [HINT, HuRI, IntAct, Lit-BM-17; PMID 12556451, 30217970, 25416956, 27107012, 32296183]; KRTAP12-1 [HuRI, IntAct; PMID 25416956, 32296183]; KRTAP12-2 [HuRI, IntAct; PMID 25416956, 32296183]; LASP1 [HPRD, SPIKE; PMID 16189514]; LNX1 [HPRD, SPIKE; PMID 16189514, 16713569]; MED15 [HPRD, SPIKE; PMID 16189514, 16713569]; MRM3 [HuRI, IntAct; PMID 25416956, 32296183]; MRPL27 [HuRI, IntAct; PMID 25416956, 32296183]; MZF1 [HPRD, InnateDB; PMID 15453830, 16982898]; PATL1 [HuRI, IntAct; PMID 25416956, 32296183]; PHC2 [HPRD, SPIKE; PMID 16189514, 16713569]; PHF21A [HuRI, IntAct; PMID 25416956, 31515488, 32296183]; PKP2 [HINT, HuRI; PMID 33961781]; QRICH1 [HINT, HuRI, IntAct; PMID 33961781, 25416956, 32296183]; RAD21 [HINT, InnateDB, IntAct, Lit-BM-17; PMID 22145905, 25416956, 31515488]; RFX6 [HPRD, SPIKE; PMID 16189514]; SAP30BP [HuRI, IntAct; PMID 25416956, 32296183]; SAXO1 [HuRI, IntAct; PMID 25416956, 31515488, 32296183]
7. Binding partners, no direction known: SLAIN1 [HuRI, IntAct; PMID 25416956, 32296183]; SLC25A46 [HuRI, IntAct; PMID 25416956, 32296183]; SNRPG [HuRI, IntAct; PMID 25416956, 32296183]; SPMAP2 [HuRI, IntAct; PMID 31515488, 32296183]; SREBF2 [SPIKE; PMID 20936779]; TRIP6 [HPRD, SPIKE; PMID 16189514, 16713569]; TYK2 [HuRI, IntAct; PMID 25416956, 32296183]; ZNF512B [HINT, HuRI, IntAct; PMID 33961781, 25416956, 31515488, 32296183]

Intercellular roles and location: intracellular